A logical model

, JUN, p38, SHH, AR_ERG, mTORC1}; level 1 if active inputs are exactly {E2F1, FOS, JUN, p38, SHH, TCF}; level 1 if active inputs are exactly {E2F1, FOS, JUN, p38, SHH, TCF, mTORC1}; level 1 if active inputs are exactly {E2F1, FOS, JUN, p38, SHH, TCF, AR_ERG}; level 1 if active inputs are exactly {E2F1, FOS, JUN, p38, SHH, TCF, AR_ERG, mTORC1}; level 1 if active inputs are exactly {E2F1, FOS, JUN, NF_kB}; level 1 if active inputs are exactly {E2F1, FOS, JUN, NF_kB, mTORC1}; level 1 if active inputs are exactly {E2F1, FOS, JUN, NF_kB, AR_ERG}; level 1 if active inputs are exactly {E2F1, FOS, JUN, NF_kB, AR_ERG, mTORC1}; level 1 if active inputs are exactly {E2F1, FOS, JUN, NF_kB, TCF}; level 1 if active inputs are exactly {E2F1, FOS, JUN, NF_kB, TCF, mTORC1}; level 1 if active inputs are exactly {E2F1, FOS, JUN, NF_kB, TCF, AR_ERG}; level 1 if active inputs are exactly {E2F1, FOS, JUN, NF_kB, TCF, AR_ERG, mTORC1}; level 1 if active inputs are exactly {E2F1, FOS, JUN, NF_kB, SHH}; level 1 if active inputs are exactly {E2F1, FOS, JUN, NF_kB, SHH, mTORC1}; level 1 if active inputs are exactly {E2F1, FOS, JUN, NF_kB, SHH, AR_ERG}; level 1 if active inputs are exactly {E2F1, FOS, JUN, NF_kB, SHH, AR_ERG, mTORC1}; level 1 if active inputs are exactly {E2F1, FOS, JUN, NF_kB, SHH, TCF}; level 1 if active inputs are exactly {E2F1, FOS, JUN, NF_kB, SHH, TCF, mTORC1}; level 1 if active inputs are exactly {E2F1, FOS, JUN, NF_kB, SHH, TCF, AR_ERG}; level 1 if active inputs are exactly {E2F1, FOS, JUN, NF_kB, SHH, TCF, AR_ERG, mTORC1}; level 1 if active inputs are exactly {E2F1, FOS, JUN, NF_kB, p38}; level 1 if active inputs are exactly {E2F1, FOS, JUN, NF_kB, p38, mTORC1}; level 1 if active inputs are exactly {E2F1, FOS, JUN, NF_kB, p38, AR_ERG}; level 1 if active inputs are exactly {E2F1, FOS, JUN, NF_kB, p38, AR_ERG, mTORC1}; level 1 if active inputs are exactly {E2F1, FOS, JUN, NF_kB, p38, TCF}; level 1 if active inputs are exactly {E2F1, FOS, JUN, NF_kB, p38, TCF, mTORC1}; level 1 if active inputs are exactly {E2F1, FOS, JUN, NF_kB, p38, TCF, AR_ERG}; level 1 if active inputs are exactly {E2F1, FOS, JUN, NF_kB, p38, TCF, AR_ERG, mTORC1}; level 1 if active inputs are exactly {E2F1, FOS, JUN, NF_kB, p38, SHH}; level 1 if active inputs are exactly {E2F1, FOS, JUN, NF_kB, p38, SHH, mTORC1}; level 1 if active inputs are exactly {E2F1, FOS, JUN, NF_kB, p38, SHH, AR_ERG}; level 1 if active inputs are exactly {E2F1, FOS, JUN, NF_kB, p38, SHH, AR_ERG, mTORC1}; level 1 if active inputs are exactly {E2F1, FOS, JUN, NF_kB, p38, SHH, TCF}; level 1 if active inputs are exactly {E2F1, FOS, JUN, NF_kB, p38, SHH, TCF, mTORC1}; level 1 if active inputs are exactly {E2F1, FOS, JUN, NF_kB, p38, SHH, TCF, AR_ERG}; level 1 if active inputs are exactly {E2F1, FOS, JUN, NF_kB, p38, SHH, TCF, AR_ERG, mTORC1}; level 1 if active inputs are exactly {E2F1, FOS, JUN, GLI}; level 1 if active inputs are exactly {E2F1, FOS, JUN, GLI, mTORC1}; level 1 if active inputs are exactly {E2F1, FOS, JUN, GLI, AR_ERG}; level 1 if active inputs are exactly {E2F1, FOS, JUN, GLI, AR_ERG, mTORC1}; level 1 if active inputs are exactly {E2F1, FOS, JUN, GLI, TCF}; level 1 if active inputs are exactly {E2F1, FOS, JUN, GLI, TCF, mTORC1}; level 1 if active inputs are exactly {E2F1, FOS, JUN, GLI, TCF, AR_ERG}; level 1 if active inputs are exactly {E2F1, FOS, JUN, GLI, TCF, AR_ERG, mTORC1}; level 1 if active inputs are exactly {E2F1, FOS, JUN, GLI, SHH}; level 1 if active inputs are exactly {E2F1, FOS, JUN, GLI, SHH, mTORC1}; level 1 if active inputs are exactly {E2F1, FOS, JUN, GLI, SHH, AR_ERG}; level 1 if active inputs are exactly {E2F1, FOS, JUN, GLI, SHH, AR_ERG, mTORC1}; level 1 if active inputs are exactly {E2F1, FOS, JUN, GLI, SHH, TCF}; level 1 if active inputs are exactly {E2F1, FOS, JUN, GLI, SHH, TCF, mTORC1}; level 1 if active inputs are exactly {E2F1, FOS, JUN, GLI, SHH, TCF, AR_ERG}; level 1 if active inputs are exactly {E2F1, FOS, JUN, GLI, SHH, TCF, AR_ERG, mTORC1}; level 1 if active inputs are exactly {E2F1, FOS, JUN, GLI, p38}; level 1 if active inputs are exactly {E2F1, FOS, JUN, GLI, p38, mTORC1}; level 1 if active inputs are exactly {E2F1, FOS, JUN, GLI, p38, AR_ERG}; level 1 if active inputs are exactly {E2F1, FOS, JUN, GLI, p38, AR_ERG, mTORC1}; level 1 if active inputs are exactly {E2F1, FOS, JUN, GLI, p38, TCF}; level 1 if active inputs are exactly {E2F1, FOS, JUN, GLI, p38, TCF, mTORC1}; level 1 if active inputs are exactly {E2F1, FOS, JUN, GLI, p38, TCF, AR_ERG}; level 1 if active inputs are exactly {E2F1, FOS, JUN, GLI, p38, TCF, AR_ERG, mTORC1}; level 1 if active inputs are exactly {E2F1, FOS, JUN, GLI, p38, SHH}; level 1 if active inputs are exactly {E2F1, FOS, JUN, GLI, p38, SHH, mTORC1}; level 1 if active inputs are exactly {E2F1, FOS, JUN, GLI, p38, SHH, AR_ERG}; level 1 if active inputs are exactly {E2F1, FOS, JUN, GLI, p38, SHH, AR_ERG, mTORC1}; level 1 if active inputs are exactly {E2F1, FOS, JUN, GLI, p38, SHH, TCF}; level 1 if active inputs are exactly {E2F1, FOS, JUN, GLI, p38, SHH, TCF, mTORC1}; level 1 if active inputs are exactly {E2F1, FOS, JUN, GLI, p38, SHH, TCF, AR_ERG}; level 1 if active inputs are exactly {E2F1, FOS, JUN, GLI, p38, SHH, TCF, AR_ERG, mTORC1}; level 1 if active inputs are exactly {E2F1, FOS, JUN, GLI, NF_kB}; level 1 if active inputs are exactly {E2F1, FOS, JUN, GLI, NF_kB, mTORC1}; level 1 if active inputs are exactly {E2F1, FOS, JUN, GLI, NF_kB, AR_ERG}; level 1 if active inputs are exactly {E2F1, FOS, JUN, GLI, NF_kB, AR_ERG, mTORC1}; level 1 if active inputs are exactly {E2F1, FOS, JUN, GLI, NF_kB, TCF}; level 1 if active inputs are exactly {E2F1, FOS, JUN, GLI, NF_kB, TCF, mTORC1}; level 1 if active inputs are exactly {E2F1, FOS, JUN, GLI, NF_kB, TCF, AR_ERG}; level 1 if active inputs are exactly {E2F1, FOS, JUN, GLI, NF_kB, TCF, AR_ERG, mTORC1}; level 1 if active inputs are exactly {E2F1, FOS, JUN, GLI, NF_kB, SHH}; level 1 if active inputs are exactly {E2F1, FOS, JUN, GLI, NF_kB, SHH, mTORC1}; level 1 if active inputs are exactly {E2F1, FOS, JUN, GLI, NF_kB, SHH, AR_ERG}; level 1 if active inputs are exactly {E2F1, FOS, JUN, GLI, NF_kB, SHH, AR_ERG, mTORC1}; level 1 if active inputs are exactly {E2F1, FOS, JUN, GLI, NF_kB, SHH, TCF}; level 1 if active inputs are exactly {E2F1, FOS, JUN, GLI, NF_kB, SHH, TCF, mTORC1}; level 1 if active inputs are exactly {E2F1, FOS, JUN, GLI, NF_kB, SHH, TCF, AR_ERG}; level 1 if active inputs are exactly {E2F1, FOS, JUN, GLI, NF_kB, SHH, TCF, AR_ERG, mTORC1}; level 1 if active inputs are exactly {E2F1, FOS, JUN, GLI, NF_kB, p38}; level 1 if active inputs are exactly {E2F1, FOS, JUN, GLI, NF_kB, p38, mTORC1}; level 1 if active inputs are exactly {E2F1, FOS, JUN, GLI, NF_kB, p38, AR_ERG}; level 1 if active inputs are exactly {E2F1, FOS, JUN, GLI, NF_kB, p38, AR_ERG, mTORC1}; level 1 if active inputs are exactly {E2F1, FOS, JUN, GLI, NF_kB, p38, TCF}; level 1 if active inputs are exactly {E2F1, FOS, JUN, GLI, NF_kB, p38, TCF, mTORC1}; level 1 if active inputs are exactly {E2F1, FOS, JUN, GLI, NF_kB, p38, TCF, AR_ERG}; level 1 if active inputs are exactly {E2F1, FOS, JUN, GLI, NF_kB, p38, TCF, AR_ERG, mTORC1}; level 1 if active inputs are exactly {E2F1, FOS, JUN, GLI, NF_kB, p38, SHH}; level 1 if active inputs are exactly {E2F1, FOS, JUN, GLI, NF_kB, p38, SHH, mTORC1}; level 1 if active inputs are exactly {E2F1, FOS, JUN, GLI, NF_kB, p38, SHH, AR_ERG}; level 1 if active inputs are exactly {E2F1, FOS, JUN, GLI, NF_kB, p38, SHH, AR_ERG, mTORC1}; level 1 if active inputs are exactly {E2F1, FOS, JUN, GLI, NF_kB, p38, SHH, TCF}; level 1 if active inputs are exactly {E2F1, FOS, JUN, GLI, NF_kB, p38, SHH, TCF, mTORC1}; level 1 if active inputs are exactly {E2F1, FOS, JUN, GLI, NF_kB, p38, SHH, TCF, AR_ERG}; level 1 if active inputs are exactly {E2F1, FOS, JUN, GLI, NF_kB, p38, SHH, TCF, AR_ERG, mTORC1}; level 1 if active inputs are exactly {E2F1, ERK}; level 1 if active inputs are exactly {E2F1, ERK, mTORC1}; level 1 if active inputs are exactly {E2F1, ERK, AR_ERG}; level 1 if active inputs are exactly {E2F1, ERK, AR_ERG, mTORC1}; level 1 if active inputs are exactly {E2F1, ERK, TCF}; level 1 if active inputs are exactly {E2F1, ERK, TCF, mTORC1}; level 1 if active inputs are exactly {E2F1, ERK, TCF, AR_ERG}; level 1 if active inputs are exactly {E2F1, ERK, TCF, AR_ERG, mTORC1}; level 1 if active inputs are exactly {E2F1, ERK, SHH}; level 1 if active inputs are exactly {E2F1, ERK, SHH, mTORC1}; level 1 if active inputs are exactly {E2F1, ERK, SHH, AR_ERG}; level 1 if active inputs are exactly {E2F1, ERK, SHH, AR_ERG, mTORC1}; level 1 if active inputs are exactly {E2F1, ERK, SHH, TCF}; level 1 if active inputs are exactly {E2F1, ERK, SHH, TCF, mTORC1}; level 1 if active inputs are exactly {E2F1, ERK, SHH, TCF, AR_ERG}; level 1 if active inputs are exactly {E2F1, ERK, SHH, TCF, AR_ERG, mTORC1}; level 1 if active inputs are exactly {E2F1, ERK, p38}; level 1 if active inputs are exactly {E2F1, ERK, p38, mTORC1}; level 1 if active inputs are exactly {E2F1, ERK, p38, AR_ERG}; level 1 if active inputs are exactly {E2F1, ERK, p38, AR_ERG, mTORC1}; level 1 if active inputs are exactly {E2F1, ERK, p38, TCF}; level 1 if active inputs are exactly {E2F1, ERK, p38, TCF, mTORC1}; level 1 if active inputs are exactly {E2F1, ERK, p38, TCF, AR_ERG}; level 1 if active inputs are exactly {E2F1, ERK, p38, TCF, AR_ERG, mTORC1}; level 1 if active inputs are exactly {E2F1, ERK, p38, SHH}; level 1 if active inputs are exactly {E2F1, ERK, p38, SHH, mTORC1}; level 1 if active inputs are exactly {E2F1, ERK, p38, SHH, AR_ERG}; level 1 if active inputs are exactly {E2F1, ERK, p38, SHH, AR_ERG, mTORC1}; level 1 if active inputs are exactly {E2F1, ERK, p38, SHH, TCF}; level 1 if active inputs are exactly {E2F1, ERK, p38, SHH, TCF, mTORC1}; level 1 if active inputs are exactly {E2F1, ERK, p38, SHH, TCF, AR_ERG}; level 1 if active inputs are exactly {E2F1, ERK, p38, SHH, TCF, AR_ERG, mTORC1}; level 1 if active inputs are exactly {E2F1, ERK, NF_kB}; level 1 if active inputs are exactly {E2F1, ERK, NF_kB, mTORC1}; level 1 if active inputs are exactly {E2F1, ERK, NF_kB, AR_ERG}; level 1 if active inputs are exactly {E2F1, ERK, NF_kB, AR_ERG, mTORC1}; level 1 if active inputs are exactly {E2F1, ERK, NF_kB, TCF}; level 1 if active inputs are exactly {E2F1, ERK, NF_kB, TCF, mTORC1}; level 1 if active inputs are exactly {E2F1, ERK, NF_kB, TCF, AR_ERG}; level 1 if active inputs are exactly {E2F1, ERK, NF_kB, TCF, AR_ERG, mTORC1}; level 1 if active inputs are exactly {E2F1, ERK, NF_kB, SHH}; level 1 if active inputs are exactly {E2F1, ERK, NF_kB, SHH, mTORC1}; level 1 if active inputs are exactly {E2F1, ERK, NF_kB, SHH, AR_ERG}; level 1 if active inputs are exactly {E2F1, ERK, NF_kB, SHH, AR_ERG, mTORC1}; level 1 if active inputs are exactly {E2F1, ERK, NF_kB, SHH, TCF}; level 1 if active inputs are exactly {E2F1, ERK, NF_kB, SHH, TCF, mTORC1}; level 1 if active inputs are exactly {E2F1, ERK, NF_kB, SHH, TCF, AR_ERG}; level 1 if active inputs are exactly {E2F1, ERK, NF_kB, SHH, TCF, AR_ERG, mTORC1}; level 1 if active inputs are exactly {E2F1, ERK, NF_kB, p38}; level 1 if active inputs are exactly {E2F1, ERK, NF_kB, p38, mTORC1}; level 1 if active inputs are exactly {E2F1, ERK, NF_kB, p38, AR_ERG}; level 1 if active inputs are exactly {E2F1, ERK, NF_kB, p38, AR_ERG, mTORC1}; level 1 if active inputs are exactly {E2F1, ERK, NF_kB, p38, TCF}; level 1 if active inputs are exactly {E2F1, ERK, NF_kB, p38, TCF, mTORC1}; level 1 if active inputs are exactly {E2F1, ERK, NF_kB, p38, TCF, AR_ERG}; level 1 if active inputs are exactly {E2F1, ERK, NF_kB, p38, TCF, AR_ERG, mTORC1}; level 1 if active inputs are exactly {E2F1, ERK, NF_kB, p38, SHH}; level 1 if active inputs are exactly {E2F1, ERK, NF_kB, p38, SHH, mTORC1}; level 1 if active inputs are exactly {E2F1, ERK, NF_kB, p38, SHH, AR_ERG}; level 1 if active inputs are exactly {E2F1, ERK, NF_kB, p38, SHH, AR_ERG, mTORC1}; level 1 if active inputs are exactly {E2F1, ERK, NF_kB, p38, SHH, TCF}; level 1 if active inputs are exactly {E2F1, ERK, NF_kB, p38, SHH, TCF, mTORC1}; level 1 if active inputs are exactly {E2F1, ERK, NF_kB, p38, SHH, TCF, AR_ERG}; level 1 if active inputs are exactly {E2F1, ERK, NF_kB, p38, SHH, TCF, AR_ERG, mTORC1}; level 1 if active inputs are exactly {E2F1, ERK, GLI}; level 1 if active inputs are exactly {E2F1, ERK, GLI, mTORC1}; level 1 if active inputs are exactly {E2F1, ERK, GLI, AR_ERG}; level 1 if active inputs are exactly {E2F1, ERK, GLI, AR_ERG, mTORC1}; level 1 if active inputs are exactly {E2F1, ERK, GLI, TCF}; level 1 if active inputs are exactly {E2F1, ERK, GLI, TCF, mTORC1}; level 1 if active inputs are exactly {E2F1, ERK, GLI, TCF, AR_ERG}; level 1 if active inputs are exactly {E2F1, ERK, GLI, TCF, AR_ERG, mTORC1}; level 1 if active inputs are exactly {E2F1, ERK, GLI, SHH}; level 1 if active inputs are exactly {E2F1, ERK, GLI, SHH, mTORC1}; level 1 if active inputs are exactly {E2F1, ERK, GLI, SHH, AR_ERG}; level 1 if active inputs are exactly {E2F1, ERK, GLI, SHH, AR_ERG, mTORC1}; level 1 if active inputs are exactly {E2F1, ERK, GLI, SHH, TCF}; level 1 if active inputs are exactly {E2F1, ERK, GLI, SHH, TCF, mTORC1}; level 1 if active inputs are exactly {E2F1, ERK, GLI, SHH, TCF, AR_ERG}; level 1 if active inputs are exactly {E2F1, ERK, GLI, SHH, TCF, AR_ERG, mTORC1}; level 1 if active inputs are exactly {E2F1, ERK, GLI, p38}; level 1 if active inputs are exactly {E2F1, ERK, GLI, p38, mTORC1}; level 1 if active inputs are exactly {E2F1, ERK, GLI, p38, AR_ERG}; level 1 if active inputs are exactly {E2F1, ERK, GLI, p38, AR_ERG, mTORC1}; level 1 if active inputs are exactly {E2F1, ERK, GLI, p38, TCF}; level 1 if active inputs are exactly {E2F1, ERK, GLI, p38, TCF, mTORC1}; level 1 if active inputs are exactly {E2F1, ERK, GLI, p38, TCF, AR_ERG}; level 1 if active inputs are exactly {E2F1, ERK, GLI, p38, TCF, AR_ERG, mTORC1}; level 1 if active inputs are exactly {E2F1, ERK, GLI, p38, SHH}; level 1 if active inputs are exactly {E2F1, ERK, GLI, p38, SHH, mTORC1}; level 1 if active inputs are exactly {E2F1, ERK, GLI, p38, SHH, AR_ERG}; level 1 if active inputs are exactly {E2F1, ERK, GLI, p38, SHH, AR_ERG, mTORC1}; level 1 if active inputs are exactly {E2F1, ERK, GLI, p38, SHH, TCF}; level 1 if active inputs are exactly {E2F1, ERK, GLI, p38, SHH, TCF, mTORC1}; level 1 if active inputs are exactly {E2F1, ERK, GLI, p38, SHH, TCF, AR_ERG}; level 1 if active inputs are exactly {E2F1, ERK, GLI, p38, SHH, TCF, AR_ERG, mTORC1}; level 1 if active inputs are exactly {E2F1, ERK, GLI, NF_kB}; level 1 if active inputs are exactly {E2F1, ERK, GLI, NF_kB, mTORC1}; level 1 if active inputs are exactly {E2F1, ERK, GLI, NF_kB, AR_ERG}; level 1 if active inputs are exactly {E2F1, ERK, GLI, NF_kB, AR_ERG, mTORC1}; level 1 if active inputs are exactly {E2F1, ERK, GLI, NF_kB, TCF}; level 1 if active inputs are exactly {E2F1, ERK, GLI, NF_kB, TCF, mTORC1}; level 1 if active inputs are exactly {E2F1, ERK, GLI, NF_kB, TCF, AR_ERG}; level 1 if active inputs are exactly {E2F1, ERK, GLI, NF_kB, TCF, AR_ERG, mTORC1}; level 1 if active inputs are exactly {E2F1, ERK, GLI, NF_kB, SHH}; level 1 if active inputs are exactly {E2F1, ERK, GLI, NF_kB, SHH, mTORC1}; level 1 if active inputs are exactly {E2F1, ERK, GLI, NF_kB, SHH, AR_ERG}; level 1 if active inputs are exactly {E2F1, ERK, GLI, NF_kB, SHH, AR_ERG, mTORC1}; level 1 if active inputs are exactly {E2F1, ERK, GLI, NF_kB, SHH, TCF}; level 1 if active inputs are exactly {E2F1, ERK, GLI, NF_kB, SHH, TCF, mTORC1}; level 1 if active inputs are exactly {E2F1, ERK, GLI, NF_kB, SHH, TCF, AR_ERG}; level 1 if active inputs are exactly {E2F1, ERK, GLI, NF_kB, SHH, TCF, AR_ERG, mTORC1}; level 1 if active inputs are exactly {E2F1, ERK, GLI, NF_kB, p38}; level 1 if active inputs are exactly {E2F1, ERK, GLI, NF_kB, p38, mTORC1}; level 1 if active inputs are exactly {E2F1, ERK, GLI, NF_kB, p38, AR_ERG}; level 1 if active inputs are exactly {E2F1, ERK, GLI, NF_kB, p38, AR_ERG, mTORC1}; level 1 if active inputs are exactly {E2F1, ERK, GLI, NF_kB, p38, TCF}; level 1 if active inputs are exactly {E2F1, ERK, GLI, NF_kB, p38, TCF, mTORC1}; level 1 if active inputs are exactly {E2F1, ERK, GLI, NF_kB, p38, TCF, AR_ERG}; level 1 if active inputs are exactly {E2F1, ERK, GLI, NF_kB, p38, TCF, AR_ERG, mTORC1}; level 1 if active inputs are exactly {E2F1, ERK, GLI, NF_kB, p38, SHH}; level 1 if active inputs are exactly {E2F1, ERK, GLI, NF_kB, p38, SHH, mTORC1}; level 1 if active inputs are exactly {E2F1, ERK, GLI, NF_kB, p38, SHH, AR_ERG}; level 1 if active inputs are exactly {E2F1, ERK, GLI, NF_kB, p38, SHH, AR_ERG, mTORC1}; level 1 if active inputs are exactly {E2F1, ERK, GLI, NF_kB, p38, SHH, TCF}; level 1 if active inputs are exactly {E2F1, ERK, GLI, NF_kB, p38, SHH, TCF, mTORC1}; level 1 if active inputs are exactly {E2F1, ERK, GLI, NF_kB, p38, SHH, TCF, AR_ERG}; level 1 if active inputs are exactly {E2F1, ERK, GLI, NF_kB, p38, SHH, TCF, AR_ERG, mTORC1}; level 1 if active inputs are exactly {E2F1, ERK, JUN}; level 1 if active inputs are exactly {E2F1, ERK, JUN, mTORC1}; level 1 if active inputs are exactly {E2F1, ERK, JUN, AR_ERG}; level 1 if active inputs are exactly {E2F1, ERK, JUN, AR_ERG, mTORC1}; level 1 if active inputs are exactly {E2F1, ERK, JUN, TCF}; level 1 if active inputs are exactly {E2F1, ERK, JUN, TCF, mTORC1}; level 1 if active inputs are exactly {E2F1, ERK, JUN, TCF, AR_ERG}; level 1 if active inputs are exactly {E2F1, ERK, JUN, TCF, AR_ERG, mTORC1}; level 1 if active inputs are exactly {E2F1, ERK, JUN, SHH}; level 1 if active inputs are exactly {E2F1, ERK, JUN, SHH, mTORC1}; level 1 if active inputs are exactly {E2F1, ERK, JUN, SHH, AR_ERG}; level 1 if active inputs are exactly {E2F1, ERK, JUN, SHH, AR_ERG, mTORC1}; level 1 if active inputs are exactly {E2F1, ERK, JUN, SHH, TCF}; level 1 if active inputs are exactly {E2F1, ERK, JUN, SHH, TCF, mTORC1}; level 1 if active inputs are exactly {E2F1, ERK, JUN, SHH, TCF, AR_ERG}; level 1 if active inputs are exactly {E2F1, ERK, JUN, SHH, TCF, AR_ERG, mTORC1}; level 1 if active inputs are exactly {E2F1, ERK, JUN, p38}; level 1 if active inputs are exactly {E2F1, ERK, JUN, p38, mTORC1}; level 1 if active inputs are exactly {E2F1, ERK, JUN, p38, AR_ERG}; level 1 if active inputs are exactly {E2F1, ERK, JUN, p38, AR_ERG, mTORC1}; level 1 if active inputs are exactly {E2F1, ERK, JUN, p38, TCF}; level 1 if active inputs are exactly {E2F1, ERK, JUN, p38, TCF, mTORC1}; level 1 if active inputs are exactly {E2F1, ERK, JUN, p38, TCF, AR_ERG}; level 1 if active inputs are exactly {E2F1, ERK, JUN, p38, TCF, AR_ERG, mTORC1}; level 1 if active inputs are exactly {E2F1, ERK, JUN, p38, SHH}; level 1 if active inputs are exactly {E2F1, ERK, JUN, p38, SHH, mTORC1}; level 1 if active inputs are exactly {E2F1, ERK, JUN, p38, SHH, AR_ERG}; level 1 if active inputs are exactly {E2F1, ERK, JUN, p38, SHH, AR_ERG, mTORC1}; level 1 if active inputs are exactly {E2F1, ERK, JUN, p38, SHH, TCF}; level 1 if active inputs are exactly {E2F1, ERK, JUN, p38, SHH, TCF, mTORC1}; level 1 if active inputs are exactly {E2F1, ERK, JUN, p38, SHH, TCF, AR_ERG}; level 1 if active inputs are exactly {E2F1, ERK, JUN, p38, SHH, TCF, AR_ERG, mTORC1}; level 1 if active inputs are exactly {E2F1, ERK, JUN, NF_kB}; level 1 if active inputs are exactly {E2F1, ERK, JUN, NF_kB, mTORC1}; level 1 if active inputs are exactly {E2F1, ERK, JUN, NF_kB, AR_ERG}; level 1 if active inputs are exactly {E2F1, ERK, JUN, NF_kB, AR_ERG, mTORC1}; level 1 if active inputs are exactly {E2F1, ERK, JUN, NF_kB, TCF}; level 1 if active inputs are exactly {E2F1, ERK, JUN, NF_kB, TCF, mTORC1}; level 1 if active inputs are exactly {E2F1, ERK, JUN, NF_kB, TCF, AR_ERG}; level 1 if active inputs are exactly {E2F1, ERK, JUN, NF_kB, TCF, AR_ERG, mTORC1}; level 1 if active inputs are exactly {E2F1, ERK, JUN, NF_kB, SHH}; level 1 if active inputs are exactly {E2F1, ERK, JUN, NF_kB, SH

This is defaultID (GINsim logical model, repository sybila/biodivine-boolean-models). (part 10 of 16)